The PP2C.D Phosphatase SAL1 (SAL1) Family (TC 8.A.211)

Transporter Classification Database family. Class 8: Accessory Factors Involved in Transport; subclass 8.A: Auxiliary transport proteins. 3 transport systems.

8.A.211.1.1  Sal1, a PP2C.D phosphatase of 399 aas and at least one TMS. SAL1 (SENSITIVE TO ALUMINUM 1) is a major negative regulator of abscisic acid (ABA) responses during seed germination and cold acclimation. This phosphatase confers insensitivity to ABA and modulates negatively the AKT2/3 activity, which mediates K+ transport and membrane polarization during stress situations, probably by protein dephosphorylation. It prevents stomata closure by inactivating the S-type anion efflux channel SLAC1 and its activator SRK2E. It also represses KIN10 activity by the specific dephosphorylation of its T-loop Thr-198, leading to a poststress inactivation of SnRK1 signaling (Rodrigues et al. 2013). SAL1 encodes a plasma membrane (PM)-localized PP2C.D phosphatase which is a crucial regulator of Al resistance. SAL1 interact s with and inhibits the activity of PM H+-ATPases, and mutation of SAL1 increased PM H+-ATPase activity and Al uptake, causing hypersensitivity to internal Al toxicity. Furthermore, knockout of NRAT1 (NRAMP ALUMINUM TRANSPORTER 1), encoding an Al uptake transporter in a sal1 background, rescued the Al-sensitive phenotype of sal1, revealing that coordination of Al accumulation in the cell wall and symplasm is critical for Al resistance in rice. By contrast, Rodrigues et al. 2013 found that mutations of PP2C.D phosphatase-encoding genes in Arabidopsis thaliana enhanced Al resistance, which was attributed to increased malate secretion. This protein shows 29% identity and 50% similarity with the P-type ATPase with TC# 3.A.3.5.4, residues 253 - 331 aligning with 635 - 714 in the latter protein.
  Example: Sal1 of Arabidopsis thaliana
  Protein: PP2CA (P49598) - Protein phosphatase 2C 37 - Arabidopsis thaliana (Mouse-ear cress)

8.A.211.1.2  Phosphatase 2C-domain-containing protein of 415 aas
  Example: Phosphatase 2C of Hyaloscypha finlandica
  Protein: KAH8782593.1 - phosphatase 2C-domain-containing protein - Hyaloscypha finlandica

8.A.211.1.3  Protein phosphatase 1E of 750 aas.
  Example: Protein phosphatase of Camelus dromedarius
  Protein: XP_031323901.1 - protein phosphatase 1E - Camelus dromedarius - 1 TMS